MNXR121712: RXN-4286.c

Reaction: 4alpha-methyl-5alpha-cholest-7-en-3beta-ol (MNXM736078) = 4alpha-methyl-5alpha-cholest-8-en-3beta-ol (MNXM736087)
Mass and charge balanced.
Compounds:
- 4alpha-methyl-5alpha-cholest-7-en-3beta-ol (MNXM736078; chebi:18378), C28H48O, charge 0, SMILES CC(C)CCC[C@@H](C)[C@H]1CC[C@H]2C3=CC[C@H]4[C@H](C)[C@@H](O)CC[C@]4(C)[C@H]3CC[C@]12C
- 4alpha-methyl-5alpha-cholest-8-en-3beta-ol (MNXM736087; chebi:87051), C28H48O, charge 0, SMILES CC(C)CCC[C@@H](C)[C@H]1CC[C@H]2C3=C(CC[C@]12C)[C@@]1(C)CC[C@H](O)[C@@H](C)[C@@H]1CC3
EC numbers: 5.3.3.-; 5.3.3.5 (cholestenol Delta-isomerase)

The same reaction in each source database:
- MetaCyc RXN-4286: 4alpha-methyl-5alpha-cholest-7-en-3beta-ol <=> 4alpha-methyl-5alpha-cholesta-8-en-3-ol
- ModelSEED rxn23918 (RXN-4286.c): 4alpha-methyl-cholesta-8-enol = lophenol
- ModelSEED rxn44265: 4alpha-methyl-cholesta-8-enol = Lophenol
